Reaction: Rutacridone (MNXM12903) = 1,3-dihydroxy-N-methylacridone (MNXM2452)
Not balanced or not checked.

The same reaction in each source database:
- KEGG: 1,3-Dihydroxy-N-methylacridone <=> Rutacridone
- ModelSEED: 1,3-Dihydroxy-N-methylacridone = Rutacridone

Names: R08472

Source identifiers: KEGG R08472, ModelSEED rxn12117
MetaNetX MNXR112017
